Regulon: MdcY regulon
Species: Leptothrix cholodnii SP-6
Database: RegPrecise 3
Biological process: Malonate metabolism
Regulator family: GntR/Others
Regulator locus tag: Lcho_0081
Regulog: MdcY - Comamonadaceae
Regulator type: Transcription factor
Size: 9 genes in 2 operons
Method: comparative genomics reconstruction; positions are relative to the first gene's start codon

Regulated operons:
Operon Aave_1513-mdcA-mdcC-mdcD-mdcE-mdcG-mdcB-mdcH
  Site: ATGTATACGT at -61 (score 3.8)
  Aave_1513 (Lcho_0080): putative exported protein
  mdcA (Lcho_0079): Malonate decarboxylase, alpha subunit
  mdcC (Lcho_0078): Malonate decarboxylase delta subunit, acyl-carrier protein
  mdcD (Lcho_0077): Malonate decarboxylase, beta subunit
  mdcE (Lcho_0076): Malonate decarboxylase gamma subunit
  mdcG (Lcho_0075): holo-ACP synthase, malonate decarboxylase-specific
  mdcB (Lcho_0074): Triphosphoribosyl-dephospho-CoA synthetase (EC 2.7.8.25)
  mdcH (Lcho_0073): Malonyl CoA acyl carrier protein transacylase (EC 2.3.1.39)
Operon mdcY
  Site: ACGTATACAT at -101 (score 3.8)
  mdcY (Lcho_0081): Transcriptional regulator of malonate metabolism, GntR family
